MNXR187848: non-specific serine/threonine protein kinase

Reaction: Protein-Ser-or-Thr-phosphate + H(+) + ADP = Protein-L-serine-or-L-threonine + ATP
Mass and charge balanced.
Compounds:
- Protein-Ser-or-Thr-phosphate (MNXM1091368; seedM:cpd36118), C3H4NO5P*3, charge -1, SMILES [*][NH2+][C@H](C([*])=O)C([*])OP(=O)([O-])[O-]
- H(+) (MNXM1; mnx:PROTON), H, charge 1, SMILES [H+]
- ADP (MNXM40333; chebi:456216), C10H12N5O10P2, charge -3, SMILES NC1=NC=NC2=C1N=CN2[C@@H]1O[C@H](COP(=O)([O-])OP(=O)([O-])[O-])[C@@H](O)[C@H]1O
- Protein-L-serine-or-L-threonine (MNXM1091480; seedM:cpd37209), C3H5NO2*3, charge 1, SMILES [*][NH2+][C@H](C([*])=O)C([*])O
- ATP (MNXM3; chebi:30616), C10H12N5O13P3, charge -4, SMILES NC1=NC=NC2=C1N=CN2[C@@H]1O[C@H](COP(=O)([O-])OP(=O)([O-])OP(=O)([O-])[O-])[C@@H](O)[C@H]1O
EC numbers: 2.7.11.1 (non-specific serine/threonine protein kinase); 2.7.11.12 (cGMP-dependent protein kinase); 2.7.11.13 (protein kinase C); 2.7.11.17 (calcium/calmodulin-dependent protein kinase); 2.7.11.21 (polo kinase); 2.7.11.22 (cyclin-dependent kinase)

The same reaction in each source database:
- ModelSEED rxn48174: ATP + Protein-L-serine-or-L-threonine = ADP + H+ + Protein-Ser-or-Thr-phosphate
